Pathway figure: Routes of pDC sensing
Paper: Plasmacytoid dendritic cell biology and its role in immune‐mediated diseases. Yishan Ye, et al. Clin Transl Immunology. 2020;9(5):e1139. PMC7248678, F2
Automatic matches of the figure's words to Homo sapiens gene names (unchecked): TLR2, TLR9, TLR7, IRF3, MYD88, CGAS, DHX36, DHX9, IRF7

Caption: Routes of pDC sensing. Endosomal pathways: TLR7 senses RNA viruses and endogenous RNA, whereas TLR9 detects prokaryotes containing unmethylated CpG‐rich DNA sequences and endogenous DNA. Both TLR7 and TLR9 sense synthetic TLR ligands (CpG ODNs/imiquimod/R848) and immune complexes (self‐DNA/autoantibody and LL37/self‐DNA complexes mediated by FcγIIa). Non‐endosomal pathways: The cGAS (cyclic GMP‐AMP (cGAMP) synthase)–STING (stimulator of interferon genes) pathway senses cytosolic DNA and triggers an IRF3‐mediated IFN‐I production. Retinoic acid‐inducible gene I (RIG‐I) senses replicate viral RNA, recruits the mitochondrial antiviral signalling protein adaptor protein and leads to IFN‐I production. (DExD/H)‐box helicases DHX36 and DHX9 sense CpG ODNs, with the former selectively binding to CpG‐A and activating the IRF7 pathway and the latter selectively binding CpG‐B and activating the Nf‐ĸB pathway. pDCs sense polysaccharide A (PSA) via cytosolic TLR2 and activate the Nf‐ĸB pathway.
